Organism: Homo sapiens

Receptors in cell-cell communication lists:
- CNTN1+CNTNAP1: listed by CellChatDB (via LIANA), CellChatDB v2, LIANA consensus, OmniPath ligrecextra; CNTN signalling; cell-cell contact; KEGG: hsa04514
- NRCAM (Neuronal cell adhesion molecule): listed by Cellinker (via LIANA), ConnectomeDB2025, NicheNet v1, NicheNet v2; inferred from the human pair; predicted; PMID 8922386, 9321706
- CNTN1 (Contactin-1): listed by Baccin 2019 (via LIANA), NicheNet v1, NicheNet v2
- CNTNAP1 (Contactin-associated protein 1): listed by ConnectomeDB2025, NicheNet v1, NicheNet v2; PMID 31501903
- MPZ (Myelin protein P0): listed by NicheNet v1; predicted
- NRP2 (Neuropilin-2): listed by NicheNet v2

Ligand: NFASC
Protein name: Neurofascin